Candidate Homo sapiens genes, from OCR of the figure and alias matching: TNF, NLRP3, STS, PYCARD, CASP1, CASP2, CASP4, CASP5, CASP6, CASP8, CASP9, CASP10, CASP12, CASP14, CASP3, CASP7, IL13, IL18, OXR1, HCRTR1, NFKB1

Caption: Schematic diagram depicting the potential mechanism and protective effects of low-intensity focused ultrasound (LIFUS) on traumatic brain injury (TBI). LIFUS can significantly inhibit inflammatory response after TBI through the OX-A/NF-κB/NLRP3 signaling pathway.
Paper: Low-intensity focused ultrasound attenuates early traumatic brain injury by OX-A/NF-κB/NLRP3 signaling pathway. Lianghua Huang, et al. Aging (Albany NY). 2022 Sep 29;14(18):7455-7469. PMC9550253, F7
Pathway figure: Low-intensity focused ultrasound attenuates early traumatic brain injury by OX-A/NFKB/NLRP3 signaling pathway
